Organism: Thermus thermophilus

Sub-pathway: (S)-tetrahydrodipicolinate from L-aspartate
Step 1 of 4: Aspartokinase, gene ask, UniProt P61489, EC 2.7.2.4
  L-aspartate + ATP = 4-phospho-L-aspartate + ADP [RHEA:23776] PMID:16232547, PMID:7773416
  Regulation: Inhibited by threonine.

Pathway: L-lysine biosynthesis via DAP pathway (amino-acid biosynthesis) in Thermus thermophilus.
